Reaction: H2O + 2,6-Dichlorohydroquinone <-> HCl + 6-Chlorobenzene-1,2,4-triol (SABIO-RK)